PTPN11: innate immunity interactions
Curated in InnateDB. Organism: Homo sapiens.

- CTLA4 physically associates with PTPN11 (physical association). coimmunoprecipitation, fibroblast, kidney, PMID 9712716
- KIR2DL1 forms a complex with PTPN6 and PTPN11 (complex assembly). anti tag coimmunoprecipitation, T cell, PMID 18574028
- KIR2DL1 physically associates with PTPN11 (physical association). anti tag coimmunoprecipitation, natural killer cell, acute lymphoblastic leukemia cell line, PMID 19828694
- KIR3DL1 physically associates with PTPN11 (physical association). anti bait coimmunoprecipitation, natural killer cell, lyphoma cell line, PMID 15187115
- MS4A2 physically associates with FceRI proteins (physical association). coimmunoprecipitation, basophilic leukemia cell line, PMID 9379041
- MS4A2 physically associates with PTPN11 (physical association). coimmunoprecipitation, basophilic leukemia cell line, PMID 9379041
- MS4A2 physically associates with PTPN11 (physical association). pull down, basophilic leukemia cell line, PMID 9379041
- PTPN11 dephosphorylates FCER1G (dephosphorylation reaction; PTPN11 as enzyme, FCER1G as enzyme target). phosphatase assay, basophilic leukemia cell line, PMID 9379041
- PTPN11 dephosphorylates MS4A2 (dephosphorylation reaction; MS4A2 as enzyme target, PTPN11 as enzyme). phosphatase assay, basophilic leukemia cell line, PMID 9379041
- Phosphorylated Cd28 physically associates with PTPN11 (physical association). pull down, T cell, T-lymphocyte cell line, PMID 9256472
- Phosphorylated Ctla4 physically associates with PTPN11 (physical association; Ctla4 DNA). pull down, T cell, T-lymphocyte cell line, PMID 9256472